Profillin‐1 and Transgelin‐2: Actin Binding Proteins Expression in Early and Advanced Stages of Triple‐Negative Breast Cancer Receiving Neoadjuvant Chemotherapy
Profillin‐1 and Transgelin‐2: Actin Binding Proteins Expression in Early and Advanced Stages of Triple‐Negative Breast Cancer Receiving Neoadjuvant Chemotherapy. Moazzam Ali Shahid, et al. Cancer Rep (Hoboken). 2026 Apr;9(4). PMC13140608, F1

Workflow of the current study; female diagnosed Triple Negative breast Cancer (TNBC) were recruited when immuno‐histochemistry (IHC) for estrogen receptor (ER), progesterone receptor (PR), and human epidermal growth factor receptor (HER‐2) analysis were negative. Blood and serum were taken from TNBC (n = 54) patients with and without metastases. Mass spectrometry analysis has revealed two peptides PFN‐1 and TAGLN‐2 which was further validated by ELISA and mRNA expression was done by qPCR. STRING was used for protein–protein interaction (PPI) analysis and to explore biological association networks. Pathway analysis was performed on the selected proteins and genes PFN‐1 and TAGLN‐2 using KEGG analysis
